ATP synthesis

Organism: multiple species (generic pathway)
Source: PANTHER Pathway P02721

ATP Synthesis (Oxidative Phosphorylation):
=================================
The process responsible for the for mation of ATP from ADP and phosphate
in the mitochondria is known as oxidative phosphorylation to distinguish it
from the sustrate-level phosphorylation in the glycolytic pathway that can
take place in the absence of oxygen. The enrgy required for ATP synthesis
in the mitochondria is released by the removal of pairs of hydrogens from
a range of substrates including pyruvate, glutamate, and intermediates in the
TCA cycle and in the beta-oxidation pathway for fatty acids. These substrate
oxidations are coupled to the reduction of the coenzymes NAD+ or FAD
in the mitochondrial matrix. The reduced forms of these coenzymes are reoxidized by
molecular oxygen using a series of electron carriers on the inner membrane is
known as the respiratory chain.
References:
==========
1. Human Metabolism by Ramsey Bronk
2. Biochemiscal Pathways - An Atlas of Biochemistry and Molecular
Biology Edited by Gerhard Michal.
3. Color Atlas of Biochemistry by Jan Koolman and Klaus-Heinrich Rohm.

Steps (the source gives no order; links and order are inferred where one step's product is used by another):

(1) Transport
Equation: ATP3- [mitochondrial outer membrane] -> ATP3- [mitochondrial matrix]
Positive regulators: Adenine nucleotide transporter [mitochondrial outer membrane]
Next: step 2

(2) Heterodimer association
Equation: Pi- + ATP3- -> ATP4-
Compartment: mitochondrial matrix
Enzyme or catalyst: Complex (F1 beta/F1 gamma/ F1 beta)
Where:
  ATP4- = ATP3-
  Complex (F1 beta/F1 gamma/ F1 beta) = complex of 2 F1 beta, F1 gamma
  F1 beta: family of Homo sapiens ATP5F1B; Drosophila melanogaster ATPsynbeta; Macaca mulatta A0A5F8AJS7; Mus musculus Atp5f1b; Nematostella vectensis NEMVEDRAFT_v1g230667; Pan troglodytes ATP5F1B; Rattus norvegicus Atp5f1b
  F1 gamma: family of Homo sapiens ATP5F1C; Arabidopsis thaliana ATPC1; Bos taurus ATP5F1C; Chlamydomonas reinhardtii CHLRE_06g259900v5; Escherichia coli K-12 atpG; Macaca mulatta ATP5F1C; Monodelphis domestica ATP5F1C; Mus musculus Atp5f1c; Ornithorhynchus anatinus ATP5F1C; Pan troglodytes ATP5F1C; Streptomyces coelicolor A3(2) atpG
Next: step 3

(3) Transport
Equation: ATP4- [mitochondrial matrix] -> ATP4- [mitochondrial outer membrane]
Positive regulators: Adenine nucleotide transporter [mitochondrial outer membrane]

(4) Transport
Equation: H+ [mitochondrial outer membrane] -> H+ [mitochondrial matrix]
Positive regulators: Phosphate transporter [mitochondrial outer membrane]

(5) State transition
Equation: 2H+ + 1/2O2 -> H2O
Compartment: mitochondrial matrix
Enzyme or catalyst: Cytochrome oxidase aa3 [mitochondrial outer membrane]
Where:
  Cytochrome oxidase aa3: family of Bacillus subtilis subsp. subtilis str. 168 qoxB; Saccharomyces cerevisiae S288C COX1

(6) State transition
Equation: Succinate [mitochondrial matrix] -> H+ [mitochondrial outer membrane] + Fumarate [mitochondrial matrix]
Enzyme or catalyst: Complex (Cyt bc1/UQ UQH2/ FAD FeS) [mitochondrial outer membrane]
Where:
  Complex (Cyt bc1/UQ UQH2/ FAD FeS) = complex of UQ UQH2, FAD FeS, Cyt bc1
  Cyt bc1: family of Mus musculus Cyc1; Rattus norvegicus Cyc1

(7) Transport
Equation: Pi- [mitochondrial outer membrane] -> Pi- [mitochondrial matrix]
Positive regulators: Phosphate transporter [mitochondrial outer membrane]

(8) State transition
Equation: NADH [mitochondrial matrix] -> H+ [mitochondrial outer membrane] + NAD+ [mitochondrial matrix]
Enzyme or catalyst: FMN FeS [mitochondrial outer membrane]
Where:
  FMN FeS: family of Mycobacterium tuberculosis H37Rv mftD

Members (2): ATP5F1B, ATP5F1C